NUP210 (nucleoporin 210kDa)
Signalling relations curated in SPIKE. Organism: Homo sapiens.

- Member of: Nuclear Pore Complex (NPC) (complex)
- Interacts with: TRIP6 (IP) [PMID 16713569]; EXOSC5 (Y2H) [PMID 15231747, 17145710]